Koduru2022 - Lactobacillus casei subsp. casei ATCC 393 (BioModels MODEL2210190001): Exchange and demand reactions
Organism: Lacticaseibacillus casei
2 reactions.

Boundary reactions, extracellular, both ways: Fe2.

Boundary reactions, extracellular, leaves the system: Hydrogen peroxide.